(11Z)-eicosenoyl-CoA + oxidized [electron-transfer flavoprotein] + H(+) = (2E,11Z)-eicosadienoyl-CoA + reduced [electron-transfer flavoprotein]
Rhea reaction RHEA:83055

Left side:
- (11Z)-eicosenoyl-CoA [(11Z)-eicosenoyl-CoA(4−)]: CHEBI:74069; formula C41H68N7O17P3S, charge -4; SMILES CCCCCCCC/C=C\CCCCCCCCCC(=O)SCCNC(=O)CCNC(=O)[C@H](O)C(C)(C)COP(=O)([O-])OP(=O)([O-])OC[C@H]1O[C@@H](n2cnc3c(N)ncnc32)[C@H](O)[C@@H]1OP(=O)([O-])[O-]
- oxidized [electron-transfer flavoprotein]: GENERIC:10685; reactive part FAD (CHEBI:57692)
- H(+) [hydron]: CHEBI:15378; formula H, charge 1; SMILES [H+]
Right side:
- (2E,11Z)-eicosadienoyl-CoA [(2E,11Z)-icosadienoyl-CoA(4−)]: CHEBI:76388; formula C41H66N7O17P3S, charge -4; SMILES CCCCCCCC/C=C\CCCCCCC/C=C/C(=O)SCCNC(=O)CCNC(=O)[C@H](O)C(C)(C)COP(=O)([O-])OP(=O)([O-])OC[C@H]1O[C@@H](n2cnc3c(N)ncnc32)[C@H](O)[C@@H]1OP(=O)([O-])[O-]
- reduced [electron-transfer flavoprotein]: GENERIC:10686; reactive part FADH2 (CHEBI:58307)
Reaction SMILES (left to right): CCCCCCCC/C=C\CCCCCCCCCC(=O)SCCNC(=O)CCNC(=O)[C@H](O)C(C)(C)COP(=O)([O-])OP(=O)([O-])OC[C@H]1O[C@@H](N2C=NC3=C2N=CN=C3N)[C@H](O)[C@@H]1OP(=O)([O-])[O-].CC1=CC2=C(C=C1C)N(C[C@H](O)[C@H](O)[C@H](O)COP(=O)([O-])OP(=O)([O-])OC[C@H]1O[C@@H](N3C=NC4=C3N=CN=C4N)[C@H](O)[C@@H]1O)C1=NC(=O)[N-]C(=O)C1=N2.[H+]>>CCCCCCCC/C=C\CCCCCCC/C=C/C(=O)SCCNC(=O)CCNC(=O)[C@H](O)C(C)(C)COP(=O)([O-])OP(=O)([O-])OC[C@H]1O[C@@H](N2C=NC3=C2N=CN=C3N)[C@H](O)[C@@H]1OP(=O)([O-])[O-].CC1=CC2=C(C=C1C)N(C[C@H](O)[C@H](O)[C@H](O)COP(=O)([O-])OP(=O)([O-])OC[C@H]1O[C@@H](N3C=NC4=C3N=CN=C4N)[C@H](O)[C@@H]1O)C1=C(N2)C(=O)NC(=O)N1
Status: preliminary, chemically balanced.
Gene Ontology function: GO:0004466 long-chain fatty acyl-CoA dehydrogenase activity
Comment: Inferred from experimental evidence in parent RHEA:17721.
Specific form of: a long-chain 2,3-saturated fatty acyl-CoA + oxidized [electron-transfer flavoprotein] + H(+) = a long-chain (2E)-enoyl-CoA + reduced [electron-transfer flavoprotein] (RHEA:17721)

Enzymes curated in Swiss-Prot (13 proteins, 6 organisms):
- Bos taurus (Bovine): ACADVL, Very long-chain specific acyl-CoA dehydrogenase, mitochondrial (P48818; physiological direction left-to-right; by similarity)
- Homo sapiens (Human): ACADL, Long-chain specific acyl-CoA dehydrogenase, mitochondrial (P28330; physiological direction left-to-right; curator inference; PMID:17564966); ACADVL, Very long-chain acyl-CoA dehydrogenase, mitochondrial (P49748; physiological direction left-to-right; curator inference; PMID:17564966); ACAD9, Complex I assembly factor ACAD9, mitochondrial (Q9H845; physiological direction left-to-right; curator inference; PMID:16020546, PMID:17564966)
- Macaca fascicularis (Crab-eating macaque) (Cynomolgus monkey): ACADL, Long-chain specific acyl-CoA dehydrogenase, mitochondrial (Q60HI0; physiological direction left-to-right; by similarity); ACADVL, Very long-chain specific acyl-CoA dehydrogenase, mitochondrial (Q8HXY7; physiological direction left-to-right; by similarity)
- Mus musculus (Mouse): Acadvl, Very long-chain specific acyl-CoA dehydrogenase, mitochondrial (P50544; physiological direction left-to-right; by similarity); Acadl, Long-chain specific acyl-CoA dehydrogenase, mitochondrial (P51174; physiological direction left-to-right; by similarity); Acad9, Complex I assembly factor ACAD9, mitochondrial (Q8JZN5; physiological direction left-to-right; by similarity)
- Rattus norvegicus (Rat): Acad9, Complex I assembly factor ACAD9, mitochondrial (B1WC61; physiological direction left-to-right; by similarity); Acadl, Long-chain specific acyl-CoA dehydrogenase, mitochondrial (P15650; physiological direction left-to-right; by similarity); Acadvl, Very long-chain specific acyl-CoA dehydrogenase, mitochondrial (P45953; physiological direction left-to-right; by similarity)
- Sus scrofa (Pig): ACADL, Long-chain specific acyl-CoA dehydrogenase, mitochondrial (P79274; physiological direction left-to-right; by similarity)

Literature: PMID:26474213
